Pathway figure: Therapeutic potential of the PI3K/AKT/mTOR axis for the management of AD and cancer
Paper: PROTACs technology for treatment of Alzheimer’s disease: Advances and perspectives. Hiroyuki Inuzuka, et al. Acta Mater Med. ;1(1):24-41. PMC8887676, F7
Possible Homo sapiens genes, matched automatically to the figure's text: CCND1, CDK2, CDK5, MTOR

Caption: A long-term function of physiological stimulators such as aging followed by mitochondrial dysfunction might accumulate oxidative stress and metabolic stress, which both trigger the activation of the PI3K/AKT/mTOR signaling for highly activation of cell cycle re-entry in neuronal cells. In contrast with cancer, neuronal cell cycle is aborted and going to death instead of cell division. Moreover, a significant elevation of CDK2, CDK4, CDK5 and activation of caspases during cell cycle re-entry leading to APP phosphorylation, APP proteolysis, and production of Aβ. Furthermore, the activation of mTOR pathway results in the inactivation of autophagy, which is required for the clearance of Aβ in the neuronal cells. Upon cancer cell proliferation in the brain and hijacking energy from neurons, AMPK is stimulated upon this energy stress and positively activate FOXO3 to protect neuronal cells in the brain tumor microenvironment. FOXO increases the expression of antioxidant enzymes to diminish the damage of neuronal cell. Dashed arrow required additional investigation for that molecular network in the certain condition.
